hydroxycobalamin(c-lactam)
Homo sapiens, Comparative Toxicogenomics Database, MeSH C071541

Hydroxycobalamin(c-lactam) results in decreased activity of protein:
- MMUT (PMID 26219506)

Hydroxycobalamin(c-lactam) results in decreased expression of:
- SOD2 (PMID 26219506)

Effects on cell and tissue processes:
- hydroxycobalamin(c-lactam) promotes the reaction [Propionates results in increased cell death], in Hep G2 Cells (PMID 26219506)
- hydroxycobalamin(c-lactam) results in increased cell death, in Hep G2 Cells (PMID 26219506)
- [hydroxycobalamin(c-lactam) co-treated with Propionates] results in decreased cytochrome-c oxidase activity, in Hep G2 Cells, Mitochondria (PMID 26219506)
- [hydroxycobalamin(c-lactam) co-treated with Propionates] results in decreased mitochondrial electron transport, cytochrome c to oxygen, in Hep G2 Cells, Mitochondria (PMID 26219506)
- hydroxycobalamin(c-lactam) results in increased reactive oxygen species biosynthetic process, in Hep G2 Cells, Mitochondria (PMID 26219506)
- [hydroxycobalamin(c-lactam) co-treated with Propionates] affects regulation of mitochondrial membrane potential, in Hep G2 Cells, Mitochondria (PMID 26219506)
